Olfr612 (MGI:MGI:3030446)
GO-CAM causal activity model. Organism: Mus musculus.

Annotated activities:
- Or51aa2 acts causally upstream of or within sensory perception of smell [sequence alignment: PMID 14611657]
- Or51aa2 acts causally upstream of or within G protein-coupled receptor signaling pathway [sequence alignment: PMID 14611657]
- Or51aa2 has olfactory receptor activity [sequence alignment: PMID 14611657]
Other statements:
- Or51aa2 (located in membrane) [sequence alignment: PMID 14611657]